Reaction: (9R,10S)-9(10)-EpOME [side 1] = (9R,10S)-9(10)-EpOME [side 2]
Mass and charge balanced. Transport between compartments.
Compounds:
- (9R,10S)-9(10)-EpOME (MNXM1108384; chebi:86022), C18H32O3, charge 0, SMILES CCCCC/C=C\C[C@@H]1O[C@@H]1CCCCCCCC(=O)O

The same reaction in each source database:
- BiGG: 9(10)-EpOME [extracellular] = 9(10)-EpOME [cytosol]
- BiGG: 9(10)-EpOME [model boundary] = 9(10)-EpOME [extracellular]
- VMH: 9(10)-EpOME [cytosol] => 9(10)-EpOME [extracellular]

Names: Transport of 9 (10)-Epome, Diffusion; Exchange of 9 (10)-Epome

Source identifiers: BiGG C14825td, BiGG EX_C14825_e, VMH C14825td
MetaNetX MNXR154996
